Redox metabolism

Organism: Cryptosporidium hominis TU502
Source: Library of Apicomplexan Metabolic Pathways (LAMP)

Redox metabolism is an important metabolic pathway in all apicomplexans. This pathway shows the series of oxidation/reduction activities involved in removal of oxidative radicals such as superoxide anions, hydrogen peroxide and other toxic nucleophiles produced from different metabolic reactions. These reactive oxygen species cause oxidative damage to DNA, lipids and proteins. There are several antioxidant systems present in cells to protect them from these damages. This includes enzymes such as superoxide dismutase which reduces superoxide anion to H2O2 and catalase which reduces H2O2 to water and oxygen. The enzyme peroxiredoxin also reduces H2O2. The oxidised peroxiredoxin can be reduced back by thiols such as glutathione and thioredoxin. The glutathione system consists of glutathione and the enzymes glutathione peroxidase, glutathione reductase and glutathione S-transferase [1]. Glutathione is a tripeptide of glutamine-cysteine-glycine and synthesised de novo in two reactions steps. This glutathione synthesis is also included in this pathway. Glutathione synthase is present in Plasmodium falciparum and Toxoplasma gondii and absent in Cryptosporidium species. Glutathione peroxidase and glutathione S-transferase catalyse reduction of oxidative radicals by oxidising glutathione. Glutathione can be reduced back by glutathione reductase [1]. Another redox protein thioredoxin is important in reduction of ribonucleotides to deoxyribonucleotides and its partner thioredoxin reductase catalyses reduction of oxidised thioredoxin using NADPH as electron donor. Catalase and gamma-glutamylcysteine synthetase are the other enzymes present in P. falciparum and T. gondii and absent in Cryptosporidium species.

Enzymes:
- Peroxiredoxin; EC Number: 1.11.1.15; Gene id: Chro.40093
- Glutathione peroxidase; EC Number: 1.11.1.9; Gene id: Chro.30063
- Superoxide dismutase (Fe); EC Number: 1.15.1.1; Gene id: Chro.50049
- Ribonucleotide reductase; EC Number: 1.17.4.1; Gene id: Chro.60090
- Ribonucleotide reductase; EC Number: 1.17.4.1; Gene id: Chro.60230
- Thioredoxin reductase; EC Number: 1.8.1.9; Gene id: Chro.20464
- Glutathione S-transferase; EC Number: 2.5.1.18; Gene id: Chro.70530
- Thioredoxin; EC Number: none; Gene id: Chro.10412
- Glutaredoxin; EC Number: none; Gene id: Chro.20270
- Thioredoxin; EC Number: none; Gene id: Chro.30289
- Thioredoxin; EC Number: none; Gene id: Chro.40188
- Thioredoxin; EC Number: none; Gene id: Chro.50325
- Glutaredoxin; EC Number: none; Gene id: Chro.60457
- Thioredoxin; EC Number: none; Gene id: Chro.70356
